# Deleted entry
EC 1.7.99.5
Class: Oxidoreductases > Acting on other nitrogenous compounds as donors > With unknown physiological acceptors

[Comment]
Deleted entry: 5,10-methylenetetrahydrofolate reductase (FADH2). Now included with EC 1.5.1.20, methylenetetrahydrofolate reductase [NAD(P)H]. Based on the reference, it had been thought that this was a separate enzyme from EC 1.5.1.20 but the reference upon which the entry was based has since been disproved

[History]
EC 1.7.99.5 created 1965 as EC 1.1.1.68, transferred 1978 to EC 1.1.99.15, transferred 1980 to EC 1.7.99.5, deleted 2005
